A drug

Properties
* Component: Docusate sodium, Sennoside

Efficacy
* Laxative, Softener

This drug is Docusate sodium and sennosides.
KEGG drug D10248

Classification
* Anatomical Therapeutic Chemical (ATC) classification > A ALIMENTARY TRACT AND METABOLISM > A06 DRUGS FOR CONSTIPATION > A06A DRUGS FOR CONSTIPATION > A06AG Enemas > A06AG10 Docusate sodium, incl. combinations

Comment
* ATC code: A06AG10

Cross-references
* PubChem: 163312279
